N-(4-methoxybenzyl)-N'-(5-nitro-1,3-thiazol-2-yl)urea
Chlorocebus sabaeus, Comparative Toxicogenomics Database, MeSH C479831

Effects on cell and tissue processes:
- N-(4-methoxybenzyl)-N'-(5-nitro-1,3-thiazol-2-yl)urea affects the reaction [Gallic Acid results in decreased cellular response to gamma radiation], in Kidney, Epithelial Cells, Cell Line, Transformed (PMID 38894622)
